Organism: Idiomarina loihiensis (strain ATCC BAA-735 / DSM 15497 / L2-TR)

Sub-pathway: 1-deoxy-D-xylulose 5-phosphate from D-glyceraldehyde 3-phosphate and pyruvate
Step 1 of 1: 1-deoxy-D-xylulose-5-phosphate synthase, gene dxs (IL2138), UniProt Q5QVE8, EC 2.2.1.7
  D-glyceraldehyde 3-phosphate + pyruvate + H(+) = 1-deoxy-D-xylulose 5-phosphate + CO2 [RHEA:12605]
  Cofactors: Mg(2+), thiamine diphosphate
  Evidence for the pathway: by sequence model

Pathway: 1-deoxy-D-xylulose 5-phosphate biosynthesis (metabolic intermediate biosynthesis) in Idiomarina loihiensis (strain ATCC BAA-735 / DSM 15497 / L2-TR).
